Relations of Homo sapiens AQP12B in Comparative Toxicogenomics Database, through Pathway Commons

AQP12B is affected by 5-fluorouracil [PMID 34151400]; Aflatoxin B2 alpha [PMID 30157460]; Lactic Acid [PMID 30851411]; Zinc deficiency [PMID 22171008]; benzo[a]pyrene [PMID 27901495]; valproic acid [PMID 29154799].